Relations of Homo sapiens PDCL2 in Comparative Toxicogenomics Database, through Pathway Commons
Gene-to-gene relations here were derived automatically, often by joining two papers through a shared chemical. They need not mean that one gene acts on the other.

PDCL2 has its expression controlled by PPARA [PMID 19710929].
PDCL2 is affected by benzo[a]pyrene [PMID 27901495]; pirinixic acid [PMID 19710929].